# NKIRAS1
Organism: Homo sapiens
Identifier: Q9NYS0
Protein name: NF-kappa-B inhibitor-interacting Ras-like protein 1

Regulation collected from pathway and interaction resources:
- ACVR1 (Activin receptor type-1) acts on NKIRAS1 [HPRD, PhosphoPoint; PMID 15761153]
- BMPR1B (Bone morphogenetic protein receptor type-1B) acts on NKIRAS1 [HPRD, PhosphoPoint; PMID 15761153]
- TGFBR1 (TGF-beta receptor type-1) acts on NKIRAS1 [HPRD, PhosphoPoint; PMID 15761153]
- AR (Androgen receptor) regulates transcription of NKIRAS1 [HTRIdb; PMID 20610535]
- FOXP3 (Forkhead box protein P3) regulates transcription of NKIRAS1 [HTRIdb; PMID 20554955]

Intercellular roles and location: intracellular
NetPath pathways: Tumor necrosis factor (TNF) alpha